Participants:
- 1,2,3-tri-(10Z)-heptadecenoylglycerol [1,2,3-tri-(10Z-heptadecenoyl)glycerol]: CHEBI:194143; formula C54H98O6, charge 0; SMILES CCCCCC/C=C\CCCCCCCCC(=O)OCC(COC(=O)CCCCCCCC/C=C\CCCCCC)OC(=O)CCCCCCCC/C=C\CCCCCC
- 9-hydroxy-octadecanoate [9-hydroxyoctadecanoate]: CHEBI:136286; formula C18H35O3, charge -1; SMILES CCCCCCCCCC(O)CCCCCCCC(=O)[O-]
- 1,3-di-(10Z-heptadecenoyl)-glycerol: CHEBI:228205; formula C37H68O5, charge 0; SMILES CCCCCC/C=C\CCCCCCCCC(=O)OCC(O)COC(=O)CCCCCCCC/C=C\CCCCCC
- 9-(10Z-heptadecenoyloxy)-octadecanoate [9-[(10Z)-heptadecenoyloxy]-octadecanoate]: CHEBI:194145; formula C35H65O4, charge -1; SMILES CCCCCC/C=C\CCCCCCCCC(=O)OC(CCCCCCCCC)CCCCCCCC(=O)[O-]
Reaction SMILES (left to right): CCCCCC/C=C\CCCCCCCCC(=O)OCC(COC(=O)CCCCCCCC/C=C\CCCCCC)OC(=O)CCCCCCCC/C=C\CCCCCC.CCCCCCCCCC(O)CCCCCCCC(=O)[O-]>>CCCCCC/C=C\CCCCCCCCC(=O)OCC(O)COC(=O)CCCCCCCC/C=C\CCCCCC.CCCCCC/C=C\CCCCCCCCC(=O)OC(CCCCCCCCC)CCCCCCCC(=O)[O-]
Status: approved, chemically balanced.

Literature: PMID:35676490

These participants make up RHEA:77947: 1,2,3-tri-(10Z)-heptadecenoylglycerol + 9-hydroxy-octadecanoate = 1,3-di-(10Z-heptadecenoyl)-glycerol + 9-(10Z-heptadecenoyloxy)-octadecanoate
Specific form of: 9-hydroxy-octadecanoate + a triacylglycerol = 9-(acyloxy)-octadecanoate + a 1,3-diacylglycerol (RHEA:77987)
